Equation: K(+)(out) + ATP + H2O = K(+)(in) + ADP + phosphate + H(+)
Participants:
- K(+) [potassium(1+)] (outside): CHEBI:29103; formula K, charge 1; SMILES [K+]
- ATP [ATP(4−)]: CHEBI:30616; formula C10H12N5O13P3, charge -4; SMILES Nc1ncnc2c1ncn2[C@@H]1O[C@H](COP(=O)([O-])OP(=O)([O-])OP(=O)([O-])[O-])[C@@H](O)[C@H]1O
- H2O [water]: CHEBI:15377; formula H2O, charge 0; SMILES O
- K(+) [potassium(1+)] (inside): CHEBI:29103; formula K, charge 1; SMILES [K+]
- ADP [ADP(3−)]: CHEBI:456216; formula C10H12N5O10P2, charge -3; SMILES Nc1ncnc2c1ncn2[C@@H]1O[C@H](COP(=O)([O-])OP(=O)([O-])[O-])[C@@H](O)[C@H]1O
- phosphate [hydrogenphosphate]: CHEBI:43474; formula HO4P, charge -2; SMILES O=P([O-])([O-])O
- H(+) [hydron]: CHEBI:15378; formula H, charge 1; SMILES [H+]
Reaction SMILES (left to right): [K+].NC1=NC=NC2=C1N=CN2[C@@H]1O[C@H](COP(=O)([O-])OP(=O)([O-])OP(=O)([O-])[O-])[C@@H](O)[C@H]1O.[H]O[H]>>[K+].NC1=NC=NC2=C1N=CN2[C@@H]1O[C@H](COP(=O)([O-])OP(=O)([O-])[O-])[C@@H](O)[C@H]1O.O=P([O-])([O-])O.[H+]
Status: approved, transport across a membrane, chemically balanced.

Enzymes curated in Swiss-Prot (121 proteins, 116 organisms):
- Escherichia coli (strain K12): kdpB (P03960; physiological direction left-to-right; experimental; PMID:2849541, PMID:34272288)
- Agrobacterium fabrum (strain C58 / ATCC 33970) (Agrobacterium tumefaciens (strain C58)): kdpB (Q8U9D9; physiological direction left-to-right; by sequence model)
- Anabaena sp. (strain L31): kdpB (Q9R6X1; physiological direction left-to-right; by sequence model)
- Bacillus anthracis (strain CDC 684 / NRRL 3495): kdpB (C3LF99; physiological direction left-to-right; by sequence model)
- Bacillus cereus (strain 03BB102): kdpB (C1EYK0; physiological direction left-to-right; by sequence model)
- Bacillus cereus (strain AH187): kdpB (B7HWG1; physiological direction left-to-right; by sequence model)
- Bacillus cereus (strain AH820): kdpB (B7JRB8; physiological direction left-to-right; by sequence model)
- Bacillus cereus (strain ATCC 14579 / DSM 31 / CCUG 7414 / JCM 2152 / NBRC 15305 / NCIMB 9373 / NCTC 2599 / NRRL B-3711): kdpB (Q81HQ0; physiological direction left-to-right; by sequence model)
- Bacillus cereus (strain B4264): kdpB (B7HDF9; physiological direction left-to-right; by sequence model)
- Bacillus cereus (strain G9842): kdpB (B7II09; physiological direction left-to-right; by sequence model)
- Bacillus cereus (strain ZK / E33L): kdpB (Q63FR0; physiological direction left-to-right; by sequence model)
- Bacillus cytotoxicus (strain DSM 22905 / CIP 110041 / 391-98 / NVH 391-98): kdpB (A7GLG4; physiological direction left-to-right; by sequence model)
- Bacillus mycoides (strain KBAB4) (Bacillus weihenstephanensis): kdpB (A9VFM1; physiological direction left-to-right; by sequence model)
- Bacillus thuringiensis (strain Al Hakam): kdpB (A0RA13; physiological direction left-to-right; by sequence model)
- Bacillus thuringiensis subsp. konkukian (strain 97-27): kdpB (Q6HN78; physiological direction left-to-right; by sequence model)
- Caldanaerobacter subterraneus subsp. tengcongensis (strain DSM 15242 / JCM 11007 / NBRC 100824 / MB4) (Thermoanaerobacter tengcongensis): kdpB (Q8R8I6; physiological direction left-to-right; by sequence model)
- Caulobacter vibrioides (strain ATCC 19089 / CIP 103742 / CB 15) (Caulobacter crescentus): kdpB (Q9A7X7; physiological direction left-to-right; by sequence model)
- Clostridium acetobutylicum (strain ATCC 824 / DSM 792 / JCM 1419 / IAM 19013 / LMG 5710 / NBRC 13948 / NRRL B-527 / VKM B-1787 / 2291 / W): kdpB (O32328; physiological direction left-to-right; by sequence model)
- Clostridium botulinum (strain Alaska E43 / Type E3): kdpB (B2V2P3; physiological direction left-to-right; by sequence model)
- Clostridium botulinum (strain Eklund 17B / Type B): kdpB (B2TMJ2; physiological direction left-to-right; by sequence model)
- Clostridium perfringens (strain ATCC 13124 / DSM 756 / JCM 1290 / NCIMB 6125 / NCTC 8237 / Type A): kdpB (Q0TRT3; physiological direction left-to-right; by sequence model)
- Dechloromonas aromatica (strain RCB): kdpB (Q47H39; physiological direction left-to-right; by sequence model)
- Deinococcus radiodurans (strain ATCC 13939 / DSM 20539 / JCM 16871 / CCUG 27074 / LMG 4051 / NBRC 15346 / NCIMB 9279 / VKM B-1422 / R1): kdpB (Q9RZP0; physiological direction left-to-right; by sequence model)
- Enterobacter sp. (strain 638): kdpB (A4W860; physiological direction left-to-right; by sequence model)
- Enterococcus faecalis (strain ATCC 700802 / V583): kdpB (Q8KU73; physiological direction left-to-right; by sequence model)
- Erwinia tasmaniensis (strain DSM 17950 / CFBP 7177 / CIP 109463 / NCPPB 4357 / Et1/99): kdpB (B2VJK3; physiological direction left-to-right; by sequence model)
- Escherichia coli (strain 55989 / EAEC): kdpB (B7LAA4; physiological direction left-to-right; by sequence model)
- Escherichia coli (strain ATCC 8739 / DSM 1576 / NBRC 3972 / NCIMB 8545 / WDCM 00012 / Crooks): kdpB (B1IY32; physiological direction left-to-right; by sequence model)
- Escherichia coli (strain K12 / DH10B): kdpB (B1X6M8; physiological direction left-to-right; by sequence model)
- Escherichia coli (strain K12 / MC4100 / BW2952): kdpB (C4ZWH3; physiological direction left-to-right; by sequence model)
- Escherichia coli (strain SE11): kdpB (B6HYQ5; physiological direction left-to-right; by sequence model)
- Escherichia coli (strain SMS-3-5 / SECEC): kdpB (B1LLE1; physiological direction left-to-right; by sequence model)
- Escherichia coli (strain UTI89 / UPEC): kdpB (Q1REM0; physiological direction left-to-right; by sequence model)
- Escherichia coli O127:H6 (strain E2348/69 / EPEC): kdpB (B7UKX6; physiological direction left-to-right; by sequence model)
- Escherichia coli O139:H28 (strain E24377A / ETEC): kdpB (A7ZJ80; physiological direction left-to-right; by sequence model)
- Escherichia coli O157:H7: kdpB (Q8X9F9; physiological direction left-to-right; by sequence model)
- Escherichia coli O157:H7 (strain EC4115 / EHEC): kdpB (B5YQN9; physiological direction left-to-right; by sequence model)
- Escherichia coli O17:K52:H18 (strain UMN026 / ExPEC): kdpB (B7N9U0; physiological direction left-to-right; by sequence model)
- Escherichia coli O1:K1 / APEC: kdpB (A1A8W1; physiological direction left-to-right; by sequence model)
- Escherichia coli O45:K1 (strain S88 / ExPEC): kdpB (B7MFW2; physiological direction left-to-right; by sequence model)
- Escherichia coli O6:H1 (strain CFT073 / ATCC 700928 / UPEC): kdpB (Q8FJV4; physiological direction left-to-right; by sequence model)
- Escherichia coli O6:K15:H31 (strain 536 / UPEC): kdpB (Q0TJY9; physiological direction left-to-right; by sequence model)
- Escherichia coli O7:K1 (strain IAI39 / ExPEC): kdpB (B7NMQ0; physiological direction left-to-right; by sequence model)
- Escherichia coli O8 (strain IAI1): kdpB (B7M5L3; physiological direction left-to-right; by sequence model)
- Escherichia coli O81 (strain ED1a): kdpB (B7MPK0; physiological direction left-to-right; by sequence model)
- Escherichia coli O9:H4 (strain HS): kdpB (A7ZXV8; physiological direction left-to-right; by sequence model)
- Escherichia fergusonii (strain ATCC 35469 / DSM 13698 / CCUG 18766 / IAM 14443 / JCM 21226 / LMG 7866 / NBRC 102419 / NCTC 12128 / CDC 0568-73): kdpB (B7LKR7; physiological direction left-to-right; by sequence model)
- Halobacterium salinarum (strain ATCC 29341 / DSM 671 / R1): kdpB (B0R9M0; physiological direction left-to-right; by sequence model)
- Halobacterium salinarum (strain ATCC 700922 / JCM 11081 / NRC-1) (Halobacterium halobium): kdpB (P57699; physiological direction left-to-right; by sequence model)
- Hydrogenobaculum sp. (strain Y04AAS1): kdpB (B4U8E4; physiological direction left-to-right; by sequence model)
- Klebsiella pneumoniae subsp. pneumoniae (strain ATCC 700721 / MGH 78578): kdpB (A6T6D8; physiological direction left-to-right; by sequence model)
- Klebsiella variicola (strain 342) (Klebsiella pneumoniae): kdpB (B5XZE9; physiological direction left-to-right; by sequence model)
- Leptospira interrogans serogroup Icterohaemorrhagiae serovar Lai (strain 56601): kdpB (P59219; physiological direction left-to-right; by sequence model)
- Leptospira interrogans serogroup Icterohaemorrhagiae serovar copenhageni (strain Fiocruz L1-130): kdpB (Q72TM6; physiological direction left-to-right; by sequence model)
- Listeria innocua serovar 6a (strain ATCC BAA-680 / CLIP 11262): kdpB2 (Q926K7; physiological direction left-to-right; by sequence model); kdpB1 (Q927G0; physiological direction left-to-right; by sequence model)
- Listeria monocytogenes serotype 4a (strain HCC23): kdpB (B8DAW1; physiological direction left-to-right; by sequence model)
- Listeria monocytogenes serotype 4b (strain CLIP80459): kdpB (C1KZN5; physiological direction left-to-right; by sequence model)
- Listeria monocytogenes serotype 4b (strain F2365): kdpB (Q71W90; physiological direction left-to-right; by sequence model)
- Listeria monocytogenes serovar 1/2a (strain ATCC BAA-679 / EGD-e): kdpB (Q8Y3Z7; physiological direction left-to-right; by sequence model)
- Listeria welshimeri serovar 6b (strain ATCC 35897 / DSM 20650 / CCUG 15529 / CIP 8149 / NCTC 11857 / SLCC 5334 / V8): kdpB (A0AM16; physiological direction left-to-right; by sequence model)
- Mesorhizobium japonicum (strain LMG 29417 / CECT 9101 / MAFF 303099) (Mesorhizobium loti (strain MAFF 303099)): kdpB (Q98GX6; physiological direction left-to-right; by sequence model)
- Mycobacterium bovis (strain ATCC BAA-935 / AF2122/97): kdpB (P63682; physiological direction left-to-right; by sequence model)
- Mycobacterium tuberculosis (strain ATCC 25618 / H37Rv): kdpB (P9WPU3; physiological direction left-to-right; by sequence model)
- Mycobacterium tuberculosis (strain CDC 1551 / Oshkosh): kdpB (P9WPU2; physiological direction left-to-right; by sequence model)
- Myxococcus xanthus: kdpB (Q93MV5; physiological direction left-to-right; by sequence model)
- Nostoc sp. (strain PCC 7120 / SAG 25.82 / UTEX 2576): kdpB1 (Q8YPE9; physiological direction left-to-right; by sequence model); kdpB2 (Q8YSD5; physiological direction left-to-right; by sequence model)
- Photorhabdus laumondii subsp. laumondii (strain DSM 15139 / CIP 105565 / TT01) (Photorhabdus luminescens subsp. laumondii): kdpB (Q7N6W6; physiological direction left-to-right; by sequence model)
- Polynucleobacter asymbioticus (strain DSM 18221 / CIP 109841 / QLW-P1DMWA-1) (Polynucleobacter necessarius subsp. asymbioticus): kdpB (A4SZG8; physiological direction left-to-right; by sequence model)
- Pseudomonas aeruginosa (strain ATCC 15692 / DSM 22644 / CIP 104116 / JCM 14847 / LMG 12228 / 1C / PRS 101 / PAO1): kdpB (P57698; physiological direction left-to-right; by sequence model)
- Ralstonia nicotianae (strain ATCC BAA-1114 / GMI1000) (Ralstonia solanacearum): kdpB (Q8XU11; physiological direction left-to-right; by sequence model)
- Rhizobium meliloti (strain 1021) (Ensifer meliloti) (Sinorhizobium meliloti): kdpB (Q92XJ0; physiological direction left-to-right; by sequence model)
- Salmonella agona (strain SL483): kdpB (B5EZE3; physiological direction left-to-right; by sequence model)
- Salmonella choleraesuis (strain SC-B67): kdpB (Q57RN0; physiological direction left-to-right; by sequence model)
- Salmonella dublin (strain CT_02021853): kdpB (B5FNE0; physiological direction left-to-right; by sequence model)
- Salmonella enteritidis PT4 (strain P125109): kdpB (B5QWE9; physiological direction left-to-right; by sequence model)
- Salmonella gallinarum (strain 287/91 / NCTC 13346): kdpB (B5R670; physiological direction left-to-right; by sequence model)
- Salmonella heidelberg (strain SL476): kdpB (B4TBA6; physiological direction left-to-right; by sequence model)
- Salmonella newport (strain SL254): kdpB (B4SZB1; physiological direction left-to-right; by sequence model)
- Salmonella paratyphi A (strain AKU_12601): kdpB (B5BCA4; physiological direction left-to-right; by sequence model)
- Salmonella paratyphi A (strain ATCC 9150 / SARB42): kdpB (Q5PCJ7; physiological direction left-to-right; by sequence model)
- Salmonella paratyphi B (strain ATCC BAA-1250 / SPB7): kdpB (A9MUE0; physiological direction left-to-right; by sequence model)
- Salmonella schwarzengrund (strain CVM19633): kdpB (B4TQ22; physiological direction left-to-right; by sequence model)
- Salmonella typhi: kdpB (Q8Z8E5; physiological direction left-to-right; by sequence model)
- Salmonella typhimurium (strain LT2 / SGSC1412 / ATCC 700720): kdpB (Q8ZQW2; physiological direction left-to-right; by sequence model)
- Serratia proteamaculans (strain 568): kdpB (A8GB61; physiological direction left-to-right; by sequence model)
- Shigella boydii serotype 18 (strain CDC 3083-94 / BS512): kdpB (B2TTJ7; physiological direction left-to-right; by sequence model)
- Shigella boydii serotype 4 (strain Sb227): kdpB (Q324L0; physiological direction left-to-right; by sequence model)
- Shigella sonnei (strain Ss046): kdpB (Q3Z4A6; physiological direction left-to-right; by sequence model)
- Staphylococcus aureus (strain COL): kdpB (Q5HEC4; physiological direction left-to-right; by sequence model)
- Staphylococcus aureus (strain MRSA252): kdpB2 (Q6GEZ7; physiological direction left-to-right; by sequence model); kdpB1 (Q6GKN3; physiological direction left-to-right; by sequence model)
- Staphylococcus aureus (strain MSSA476): kdpB (Q6G7N3; physiological direction left-to-right; by sequence model)
- Staphylococcus aureus (strain MW2): kdpB (Q8NVI2; physiological direction left-to-right; by sequence model)
- Staphylococcus aureus (strain Mu50 / ATCC 700699): kdpB1 (P0A007; physiological direction left-to-right; by sequence model); kdpB2 (P63683; physiological direction left-to-right; by sequence model)
- Staphylococcus aureus (strain N315): kdpB1 (P0A008; physiological direction left-to-right; by sequence model); kdpB2 (P63684; physiological direction left-to-right; by sequence model)
- Staphylococcus aureus (strain Newman): kdpB (A6QIS1; physiological direction left-to-right; by sequence model)
- Staphylococcus aureus (strain USA300 / TCH1516): kdpB (A8Z4X9; physiological direction left-to-right; by sequence model)
- Staphylococcus aureus (strain bovine RF122 / ET3-1): kdpB (Q2YUH7; physiological direction left-to-right; by sequence model)
- Staphylococcus epidermidis (strain ATCC 35984 / DSM 28319 / BCRC 17069 / CCUG 31568 / BM 3577 / RP62A): kdpB (Q5HK64; physiological direction left-to-right; by sequence model)
- Staphylococcus haemolyticus (strain JCSC1435): kdpB (Q4LAI2; physiological direction left-to-right; by sequence model)
- Streptomyces coelicolor (strain ATCC BAA-471 / A3(2) / M145): kdpB (Q9X8Z9; physiological direction left-to-right; by sequence model)
- Synechocystis sp. (strain ATCC 27184 / PCC 6803 / Kazusa): kdpB (P73867; physiological direction left-to-right; by sequence model)
- Thermoplasma acidophilum (strain ATCC 25905 / DSM 1728 / JCM 9062 / NBRC 15155 / AMRC-C165): kdpB (P57700; physiological direction left-to-right; by sequence model)
- Thermoplasma volcanium (strain ATCC 51530 / DSM 4299 / JCM 9571 / NBRC 15438 / GSS1): kdpB (Q97BF6; physiological direction left-to-right; by sequence model)
- Tolumonas auensis (strain DSM 9187 / NBRC 110442 / TA 4): kdpB (C4LDL7; physiological direction left-to-right; by sequence model)
- Xanthomonas campestris pv. campestris (strain ATCC 33913 / DSM 3586 / NCPPB 528 / LMG 568 / P 25): kdpB (Q8PCM1; physiological direction left-to-right; by sequence model)
- Xanthomonas citri pv. citri (strain 306): kdpB (Q8PPC9; physiological direction left-to-right; by sequence model)
- Yersinia enterocolitica serotype O:8 / biotype 1B (strain NCTC 13174 / 8081): kdpB (A1JQS2; physiological direction left-to-right; by sequence model)
- Yersinia pestis: kdpB (Q8ZD97; physiological direction left-to-right; by sequence model)
- Yersinia pestis (strain Pestoides F): kdpB (A4TL06; physiological direction left-to-right; by sequence model)
- Yersinia pestis bv. Antiqua (strain Angola): kdpB (A9R3X3; physiological direction left-to-right; by sequence model)
- Yersinia pestis bv. Antiqua (strain Antiqua): kdpB (Q1C586; physiological direction left-to-right; by sequence model)
- Yersinia pestis bv. Antiqua (strain Nepal516): kdpB (Q1CKH2; physiological direction left-to-right; by sequence model)
- Yersinia pseudotuberculosis serotype I (strain IP32953): kdpB (Q667S4; physiological direction left-to-right; by sequence model)
- Yersinia pseudotuberculosis serotype IB (strain PB1/+): kdpB (B2KA78; physiological direction left-to-right; by sequence model)
- Yersinia pseudotuberculosis serotype O:1b (strain IP 31758): kdpB (A7FFQ9; physiological direction left-to-right; by sequence model)
- Yersinia pseudotuberculosis serotype O:3 (strain YPIII): kdpB (B1JR96; physiological direction left-to-right; by sequence model)

Literature: PMID:2849541, PMID:9858692, PMID:8636601, PMID:2522440

Enzyme classification: EC 7.2.2.6, P-type K(+) transporter
Gene Ontology function: GO:0008556 P-type potassium transmembrane transporter activity
Cross-references: EcoCyc TRANS-RXN-2; MetaCyc TRANS-RXN-2
Rhea entry RHEA:16777.
